IMP biosynthesis via de novo pathway in Schizosaccharomyces pombe (strain 972 / ATCC 24843) (Fission yeast)

Class: Purine metabolism

Sub-pathway: N(1)-(5-phospho-D-ribosyl)glycinamide from 5-phospho-alpha-D-ribose 1-diphosphate
Step 1 of 2: Amidophosphoribosyltransferase, gene ade4, UniProt P41390, EC 2.4.2.14
  5-phospho-beta-D-ribosylamine + L-glutamate + diphosphate = 5-phospho-alpha-D-ribose 1-diphosphate + L-glutamine + H2O [RHEA:14905]
  Cofactors: Mg(2+)
Step 2 of 2: Bifunctional purine biosynthetic protein ADE1, gene ade1, UniProt P20772, EC 6.3.4.13, 6.3.3.1
  5-phospho-beta-D-ribosylamine + glycine + ATP = N(1)-(5-phospho-beta-D-ribosyl)glycinamide + ADP + phosphate + H(+) [RHEA:17453] PMID:967158
  2-formamido-N(1)-(5-O-phospho-beta-D-ribosyl)acetamidine + ATP = 5-amino-1-(5-phospho-beta-D-ribosyl)imidazole + ADP + phosphate + H(+) [RHEA:23032] PMID:967158
  Cofactors: Mg(2+), Mn(2+)
  Location: Cytoplasm, cytosol
  Evidence for the pathway: curator inference

Sub-pathway: N(2)-formyl-N(1)-(5-phospho-D-ribosyl)glycinamide from N(1)-(5-phospho-D-ribosyl)glycinamide (10-formyl THF route)
Step 1 of 1: Phosphoribosylglycinamide formyltransferase, gene ade5, UniProt Q9UUK7, EC 2.1.2.2
  N(1)-(5-phospho-beta-D-ribosyl)glycinamide + (6R)-10-formyltetrahydrofolate = N(2)-formyl-N(1)-(5-phospho-beta-D-ribosyl)glycinamide + (6S)-5,6,7,8-tetrahydrofolate + H(+) [RHEA:15053]

Sub-pathway: 5-amino-1-(5-phospho-D-ribosyl)imidazole from N(2)-formyl-N(1)-(5-phospho-D-ribosyl)glycinamide
Step 1 of 2: Phosphoribosylformylglycinamidine synthase, gene ade3, UniProt O14228, EC 6.3.5.3
  N(2)-formyl-N(1)-(5-phospho-beta-D-ribosyl)glycinamide + L-glutamine + ATP + H2O = 2-formamido-N(1)-(5-O-phospho-beta-D-ribosyl)acetamidine + L-glutamate + ADP + phosphate + H(+) [RHEA:17129] PMID:967158
  Location: Cytoplasm
  Function: Phosphoribosylformylglycinamidine synthase involved in the purines biosynthetic pathway (PubMed:967158). Catalyzes the ATP-dependent conversion of formylglycinamide ribonucleotide (FGAR) and glutamine to yield formylglycinamidine ribonucleotide (FGAM) and glutamate (PubMed:967158).
  Evidence for the pathway: curator inference (PMID:967158)
Step 2 of 2: Bifunctional purine biosynthetic protein ADE1, gene ade1, UniProt P20772, EC 6.3.4.13, 6.3.3.1
  5-phospho-beta-D-ribosylamine + glycine + ATP = N(1)-(5-phospho-beta-D-ribosyl)glycinamide + ADP + phosphate + H(+) [RHEA:17453] PMID:967158
  2-formamido-N(1)-(5-O-phospho-beta-D-ribosyl)acetamidine + ATP = 5-amino-1-(5-phospho-beta-D-ribosyl)imidazole + ADP + phosphate + H(+) [RHEA:23032] PMID:967158
  Cofactors: Mg(2+), Mn(2+)
  Location: Cytoplasm, cytosol
  Evidence for the pathway: curator inference

Sub-pathway: 5-amino-1-(5-phospho-D-ribosyl)imidazole-4-carboxylate from 5-amino-1-(5-phospho-D-ribosyl)imidazole (carboxylase route)
Step 1 of 1: Phosphoribosylaminoimidazole carboxylase, gene ade6, UniProt P15567, EC 4.1.1.21
  5-amino-1-(5-phospho-D-ribosyl)imidazole-4-carboxylate + H(+) = 5-amino-1-(5-phospho-beta-D-ribosyl)imidazole + CO2 [RHEA:10792]

Sub-pathway: 5-amino-1-(5-phospho-D-ribosyl)imidazole-4-carboxamide from 5-amino-1-(5-phospho-D-ribosyl)imidazole-4-carboxylate
Step 1 of 2: Phosphoribosylaminoimidazole-succinocarboxamide synthase, gene ade7, UniProt Q9UUB4, EC 6.3.2.6
  5-amino-1-(5-phospho-D-ribosyl)imidazole-4-carboxylate + L-aspartate + ATP = (2S)-2-[5-amino-1-(5-phospho-beta-D-ribosyl)imidazole-4-carboxamido]succinate + ADP + phosphate + 2 H(+) [RHEA:22628]
Step 2 of 2: Adenylosuccinate lyase, gene ade8, UniProt O60105, EC 4.3.2.2
  N(6)-(1,2-dicarboxyethyl)-AMP = fumarate + AMP [RHEA:16853]
  (2S)-2-[5-amino-1-(5-phospho-beta-D-ribosyl)imidazole-4-carboxamido]succinate = 5-amino-1-(5-phospho-beta-D-ribosyl)imidazole-4-carboxamide + fumarate [RHEA:23920]

Sub-pathway: 5-formamido-1-(5-phospho-D-ribosyl)imidazole-4-carboxamide from 5-amino-1-(5-phospho-D-ribosyl)imidazole-4-carboxamide (10-formyl THF route)
Step 1 of 1: Bifunctional purine biosynthesis protein ade10, gene ade10, UniProt O74928, EC 2.1.2.3, 3.5.4.10
  (6R)-10-formyltetrahydrofolate + 5-amino-1-(5-phospho-beta-D-ribosyl)imidazole-4-carboxamide = 5-formamido-1-(5-phospho-D-ribosyl)imidazole-4-carboxamide + (6S)-5,6,7,8-tetrahydrofolate [RHEA:22192]
  IMP + H2O = 5-formamido-1-(5-phospho-D-ribosyl)imidazole-4-carboxamide [RHEA:18445]
  Location: Cytoplasm, cytosol

Sub-pathway: IMP from 5-formamido-1-(5-phospho-D-ribosyl)imidazole-4-carboxamide
Step 1 of 1: Bifunctional purine biosynthesis protein ade10, gene ade10, UniProt O74928, EC 2.1.2.3, 3.5.4.10
  (6R)-10-formyltetrahydrofolate + 5-amino-1-(5-phospho-beta-D-ribosyl)imidazole-4-carboxamide = 5-formamido-1-(5-phospho-D-ribosyl)imidazole-4-carboxamide + (6S)-5,6,7,8-tetrahydrofolate [RHEA:22192]
  IMP + H2O = 5-formamido-1-(5-phospho-D-ribosyl)imidazole-4-carboxamide [RHEA:18445]
  Location: Cytoplasm, cytosol
